Pathway: heme O biosynthesis
Organism: Yersinia pseudotuberculosis serotype O:3 (strain YPIII)

Class: Porphyrin-containing compound metabolism

Sub-pathway: heme O from protoheme
Step 1 of 1: Protoheme IX farnesyltransferase, gene cyoE (YPK_3245), UniProt B1JHT2, EC 2.5.1.141
  heme b + (2E,6E)-farnesyl diphosphate + H2O = Fe(II)-heme o + diphosphate [RHEA:28070]
  Location: Cell inner membrane; Multi-pass membrane protein
  Evidence for the pathway: by sequence model
